A KEGG ortholog group

Pathways
  Two-component system (map02020)

Name of this ortholog: two-component system, OmpR family, response regulator QarC
KEGG ortholog K29138
Symbol: qarC
